Relations of Homo sapiens LINC02057 in Comparative Toxicogenomics Database, through Pathway Commons

LINC02057 is affected by benzo[a]pyrene [PMID 32234424]; sodium arsenite [PMID 34032870].